A biochemical reaction

[Equation]
Glutaredoxin + ROOH <=> Glutaredoxin disulfide + H2O + ROH

[Compounds]
H2O (C00001, H2O)
ROH (C01335, HOR)
Glutaredoxin (C07292)
Glutaredoxin disulfide (C07293)
ROOH (C15498, HO2R)

This reaction is glutaredoxin:hydroperoxide oxidoreductase.
KEGG reaction R12571

[Enzymes]
glutaredoxin-dependent peroxiredoxin (EC 1.11.1.25)
